Drug: Soda lime (NF)
KEGG drug D05849
Also called: Sodasorb (TN)

Efficacy:
Carbon dioxide absorbent

Cross-references:
CAS: 8006-28-8
PubChem: 47207510
NIKKAJI: J600.179C
